ModelSEED model template for microbial. Each reaction is followed by the functional roles that bring it into a model.

NAD + Isocitrate => NADH + CO2 + 2-Oxoglutarate (rxn00505; conditional)
  requires: Isocitrate dehydrogenase 3 subunit alpha, mitochondrial precursor (EC 1.1.1.41) OR Isocitrate dehydrogenase 3 subunit beta, mitochondrial precursor (EC 1.1.1.41) OR Isocitrate dehydrogenase [NAD] (EC 1.1.1.41) OR Isocitrate dehydrogenase 3 subunit gamma, mitochondrial precursor (EC 1.1.1.41) OR Isocitrate dehydrogenase [NAD] subunit I, mitochondrial precursor (EC 1.1.1.41) OR Isocitrate dehydrogenase [NAD] subunit II, mitochondrial precursor (EC 1.1.1.41) OR isocitrate---homoisocitrate dehydrogenase (EC 1.1.1.286) OR isocitrate dehydrogenase (NAD+) (EC 1.1.1.41)
2-Oxoglutarate + TPP + H+ => CO2 + 3-Carboxy-1-hydroxypropyl-ThPP (rxn00441; conditional)
  requires: 2-oxoglutarate dehydrogenase E1 component (EC 1.2.4.2)
Lipoamide + 3-Carboxy-1-hydroxypropyl-ThPP <=> TPP + S-Succinyldihydrolipoamide (rxn02376; conditional)
  requires: 2-oxoglutarate dehydrogenase E1 component (EC 1.2.4.2)
Succinyl-CoA + Dihydrolipoamide <=> CoA + S-Succinyldihydrolipoamide (rxn01872; conditional)
  requires: Dihydrolipoamide succinyltransferase component (E2) of 2-oxoglutarate dehydrogenase complex (EC 2.3.1.61)
CoA + Succinate + ITP <=> Phosphate + Succinyl-CoA + IDP (rxn00520; conditional)
  requires: Succinyl-CoA ligase [GDP-forming] beta chain (EC 6.2.1.4)
Succinyl-CoA + Enzyme N6-(dihydrolipoyl)lysine <=> CoA + [Dihydrolipoyllysine-residue succinyltransferase] S-succinyldihydrolipoyllysine (rxn31235; gapfilling)
NADP + Isocitrate <=> NADPH + H+ + Oxalosuccinate (rxn01387; conditional)
  requires: Isocitrate dehydrogenase [NADP] (EC 1.1.1.42) OR isocitrate dehydrogenase (NADP+) (EC 1.1.1.42)
H+ + Oxalosuccinate => CO2 + 2-Oxoglutarate (rxn00199; conditional)
  requires: Isocitrate dehydrogenase [NADP] (EC 1.1.1.42) OR isocitrate dehydrogenase (NADP+) (EC 1.1.1.42)
NAD + D-threo-Isocitric acid => NADH + CO2 + 2-Oxoglutarate (rxn15056; gapfilling)
NAD + D-erythro-Isocitric acid => NADH + CO2 + 2-Oxoglutarate (rxn15057; gapfilling)
NADP + D-threo-Isocitric acid <=> NADPH + H+ + Oxalosuccinate (rxn15278; gapfilling)
NADP + D-erythro-Isocitric acid <=> NADPH + H+ + Oxalosuccinate (rxn15279; gapfilling)
3-Carboxy-1-hydroxypropyl-ThPP + Enzyme N6-(lipoyl)lysine <=> TPP + [Dihydrolipoyllysine-residue succinyltransferase] S-succinyldihydrolipoyllysine (rxn31243; gapfilling)

Name of this pathway: Citrate cycle (TCA cycle)